A KEGG ortholog group

Reactions catalysed:
* Acyl-CoA + Sphingosine <=> CoA + N-Acylsphingosine (R01496)
* Acyl-CoA + Sphinganine <=> CoA + Dihydroceramide (R06517)

Pathways:
* Sphingolipid metabolism (map00600)
* Metabolic pathways (map01100)
* Sphingolipid signaling pathway (map04071)

Modules:
* Ceramide biosynthesis (M00094)
* Sphingosine biosynthesis (M00099)

Functional classification:
* Enzymes > 2. Transferases > 2.3  Acyltransferases > 2.3.1  Transferring groups other than aminoacyl groups > 2.3.1.291  this ortholog

Name of this ortholog: sphingoid base N-palmitoyltransferase
KEGG ortholog K23727
Symbol: CERS5_6, LASS5_6
EC: 2.3.1.291

Genes in model organisms:
* Homo sapiens (human): CERS6, CERS5
* Mus musculus (house mouse): Cers6, Cers5
* Drosophila melanogaster (fruit fly): schlank
* Caenorhabditis elegans (nematode): hyl-1, hyl-2
* Rattus norvegicus (rat): Cers6, Cers5
* Danio rerio (zebrafish): cers5, cers6

Cross-references:
* GO: 0050291

References:
* Mizutani Y et al. Mammalian Lass6 and its related family members regulate synthesis of specific ceramides. Biochem J 390:263-71 (2005) doi:10.1042/BJ20050291
